Reaction: 2 H(+) (MNXM1) + 1-Dephospho-KDO2-lipid A (MNXM814715) + phosphate (MNXM9) = H. pylori KDO2-lipid A (MNXM814712) + H2O (WATER)
Mass and charge balanced.
Compounds:
- H(+) (MNXM1; mnx:PROTON), H, charge 1, SMILES [H+]
- 1-Dephospho-KDO2-lipid A (MNXM814715; keggC:C21994), C128H237N2O36P, charge 0, SMILES CCCCCCCCCCCCCCCCCC(=O)O[C@H](CCCCCCCCCCCCCCC)CC(=O)N[C@H]1[C@H](OC[C@H]2O[C@H](O)[C@H](NC(=O)C[C@H](O)CCCCCCCCCCCCCCC)[C@@H](OC(=O)C[C@H](O)CCCCCCCCCCCCC)[C@@H]2O)O[C@H](CO[C@]2(C(=O)O)C[C@@H](O[C@]3(C(=O)O)C[C@@H](O)[C@@H](O)[C@@H]([C@H](O)CO)O3)[C@@H](O)[C@@H]([C@H](O)CO)O2)[C@@H](OP(=O)(O)O)[C@@H]1OC(=O)C[C@@H](CCCCCCCCCCCCC)OC(=O)CCCCCCCCCCCCC
- phosphate (MNXM9; chebi:43474), HO4P, charge -2, SMILES [H]OP(=O)([O-])[O-]
- H. pylori KDO2-lipid A (MNXM814712; keggC:C21988), C128H238N2O39P2, charge 0, SMILES CCCCCCCCCCCCCCCCCC(=O)O[C@H](CCCCCCCCCCCCCCC)CC(=O)N[C@H]1[C@H](OC[C@H]2O[C@H](OP(=O)(O)O)[C@H](NC(=O)C[C@H](O)CCCCCCCCCCCCCCC)[C@@H](OC(=O)C[C@H](O)CCCCCCCCCCCCC)[C@@H]2O)O[C@H](CO[C@]2(C(=O)O)C[C@@H](O[C@]3(C(=O)O)C[C@@H](O)[C@@H](O)[C@@H]([C@H](O)CO)O3)[C@@H](O)[C@@H]([C@H](O)CO)O2)[C@@H](OP(=O)(O)O)[C@@H]1OC(=O)C[C@@H](CCCCCCCCCCCCC)OC(=O)CCCCCCCCCCCCC
- H2O (WATER; mnx:WATER), H2O, charge 0, SMILES [H]O[H]

The same reaction in each source database:
- KEGG: H. pylori KDO2-lipid A + H2O <=> 1-Dephospho-KDO2-lipid A + Orthophosphate

Names: hexa-acylated-KDO2-lipid-A phosphohydrolase
EC numbers: 3.1.3.-
Source identifiers: KEGG R12201
MetaNetX MNXR163706
